MNXR173632: 4-(beta-D-glucosyloxy)benzoate glucohydrolase

Reaction: beta-D-glucose + 4-hydroxybenzoate = 4-(beta-D-glucosyloxy)benzoate + H2O
Mass and charge balanced.
Compounds:
- beta-D-glucose (MNXM1364060; chebi:15903), C6H12O6, charge 0, SMILES OC[C@H]1O[C@@H](O)[C@H](O)[C@@H](O)[C@@H]1O
- 4-hydroxybenzoate (MNXM164; chebi:17879), C7H5O3, charge -1, SMILES O=C([O-])C1=CC=C(O)C=C1
- 4-(beta-D-glucosyloxy)benzoate (MNXM3859; chebi:11935), C13H15O8, charge -1, SMILES O=C([O-])C1=CC=C(O[C@@H]2O[C@H](CO)[C@@H](O)[C@H](O)[C@H]2O)C=C1
- H2O (WATER; mnx:WATER), H2O, charge 0, SMILES [H]O[H]
EC numbers: 3.2.1.-

The same reaction in each source database:
- ModelSEED rxn15908 (4-(beta-D-glucosyloxy)benzoate glucohydrolase; R09039): H2O + 4-(beta-D-Glucosyloxy)benzoate = 4-Hydroxybenzoate + beta-D-Glucose
